MNXR118562: apyrase

Reaction: 2 H(+) + dUMP + 2 phosphate = dUTP + 2 H2O
Mass and charge balanced.
Compounds:
- H(+) (MNXM1; mnx:PROTON), H, charge 1, SMILES [H+]
- dUMP (MNXM234; chebi:246422), C9H11N2O8P, charge -2, SMILES O=C1C=CN([C@H]2C[C@H](O)[C@@H](COP(=O)([O-])[O-])O2)C(=O)N1
- phosphate (MNXM9; chebi:43474), HO4P, charge -2, SMILES [H]OP(=O)([O-])[O-]
- dUTP (MNXM452; chebi:61555), C9H11N2O14P3, charge -4, SMILES O=C1C=CN([C@H]2C[C@H](O)[C@@H](COP(=O)([O-])OP(=O)([O-])OP(=O)([O-])[O-])O2)C(=O)N1
- H2O (WATER; mnx:WATER), H2O, charge 0, SMILES [H]O[H]
EC numbers: 3.6.1.5 (apyrase)

The same reaction in each source database:
- MetaCyc RXN-14199: dUTP + 2 H2O => dUMP + 2 phosphate + 2 H+
- Rhea 64964: dUTP + 2 H2O = dUMP + 2 phosphate + 2 H(+)
- ModelSEED rxn42430: 2 H2O + dUTP = 2 Phosphate + 3 H+ + dUMP
